Fatty acid biosynthesis in Plasmodium berghei
Subsystem of iAM_Pb448, a genome-scale metabolic model of Plasmodium berghei. It holds 31 reactions and 9 genes.
The model file names no subsystems; reactions are grouped by the subsystem or pathway that their identifiers have in BiGG, VMH, KEGG or MetaCyc, so a group may be only a fragment of its pathway.

1. Acetyl-CoA-carboxylase, EC 6.4.1.2
   Acetyl-CoA + ATP + Bicarbonate => ADP + H+ + Malonyl CoA + Phosphate  (chloroplast)
   Genes: ((PBANKA_132360 or PBANKA_051100) or PBANKA_133280) and (PBANKA_051100 or PBANKA_132360)

2. Malonyl-CoA:[acyl-carrier-protein] S-malonyltransferase, EC 2.3.1.85, 2.3.1.86, 2.3.1.0, 2.3.1.39, 2.3.1.-
   Acyl carrier protein + Malonyl CoA <=> CoA + Malonyl-[acyl-carrier protein]  (chloroplast)
   Genes: PBANKA_141050
   KEGG R01626; MetaNetX MNXR101421

3. 3-oxoacyl-[acyl-carrier-protein] synthase (n-C4 0)
   Acetyl-ACP + H+ + Malonyl-[acyl-carrier protein] => Acyl carrier protein + Acetoacetyl-ACP + CO2  (chloroplast)
   Genes: PBANKA_112510 or PBANKA_030820

4. Beta-ketoacyl-acyl-carrier-protein synthase III, EC 2.3.1.180, 2.3.1.85, 2.3.1.86, 2.3.1.179, 2.3.1.-, 2.3.1.38, 2.3.1.41
   Acyl carrier protein + Acetyl-CoA <=> Acetyl-ACP + CoA  (chloroplast)
   Genes: PBANKA_030820
   KEGG R01624; MetaNetX MNXR95376

5. 3-oxoacyl-[acyl-carrier-protein] synthase (n-C10:0), EC 2.3.1.86
   H+ + Malonyl-[acyl-carrier protein] + Octanoyl-ACP (n-C8:0ACP) => 3-Oxodecanoyl-[acyl-carrier protein] + Acyl carrier protein + CO2  (chloroplast)
   Genes: PBANKA_112510

6. 3-oxoacyl-[acyl-carrier-protein] reductase (n-C10:0), EC 2.3.1.86, 2.3.1.-, 2.3.1.85, 1.1.1.100
   3-Oxodecanoyl-[acyl-carrier protein] + H+ + NADPH <=> (R)-3-Hydroxydecanoyl-[acyl-carrier protein] + NADP+  (chloroplast)
   Genes: PBANKA_082380
   KEGG R04534; MetaNetX MNXR94941

7. 3-hydroxyacyl-[acyl-carrier-protein] dehydratase (n-C10:0), EC 2.3.1.85, 4.2.1.58, 4.2.1.60, 2.3.1.86, 4.2.1.61, 4.2.1.59, 2.3.1.-
   (R)-3-Hydroxydecanoyl-[acyl-carrier protein] => H2O + Trans-Dec-2-enoyl-[acyl-carrier protein]  (chloroplast)
   Genes: PBANKA_133820
   KEGG R04535; MetaNetX MNXR94876

8. Enoyl-[acyl-carrier-protein] reductase (NADH) (n-C10:0), EC 2.3.1.-
   H+ + NADH + Trans-Dec-2-enoyl-[acyl-carrier protein] => Decanoyl-ACP (n-C10:0ACP) + NAD+  (chloroplast)
   Genes: PBANKA_122980
   MetaNetX MNXR97845

9. 3-oxoacyl-[acyl-carrier-protein] synthase (n-C12:0), EC 2.3.1.86
   Decanoyl-ACP (n-C10:0ACP) + H+ + Malonyl-[acyl-carrier protein] => 3-Oxododecanoyl-[acyl-carrier protein] + Acyl carrier protein + CO2  (chloroplast)
   Genes: PBANKA_112510

10. 3-oxoacyl-[acyl-carrier-protein] reductase (n-C12:0), EC 2.3.1.86, 2.3.1.-, 2.3.1.85, 1.1.1.100
   3-Oxododecanoyl-[acyl-carrier protein] + H+ + NADPH <=> (R)-3-Hydroxydodecanoyl-[acyl-carrier protein] + NADP+  (chloroplast)
   Genes: PBANKA_082380
   KEGG R04964; MetaNetX MNXR94942

11. 3-hydroxyacyl-[acyl-carrier-protein] dehydratase (n-C12:0), EC 2.3.1.85, 4.2.1.58, 4.2.1.60, 2.3.1.86, 4.2.1.61, 4.2.1.59, 2.3.1.-
   (R)-3-Hydroxydodecanoyl-[acyl-carrier protein] => H2O + Trans-Dodec-2-enoyl-[acyl-carrier protein]  (chloroplast)
   Genes: PBANKA_133820
   KEGG R04965; MetaNetX MNXR94877

12. Enoyl-[acyl-carrier-protein] reductase (NADH) (n-C12:0), EC 2.3.1.-
   H+ + NADH + Trans-Dodec-2-enoyl-[acyl-carrier protein] => Dodecanoyl-ACP (n-C12:0ACP) + NAD+  (chloroplast)
   Genes: PBANKA_122980
   MetaNetX MNXR97847

13. 3-oxoacyl-[acyl-carrier-protein] synthase (n-C14:0), EC 2.3.1.86
   Dodecanoyl-ACP (n-C12:0ACP) + H+ + Malonyl-[acyl-carrier protein] => 3-Oxotetradecanoyl-[acyl-carrier protein] + Acyl carrier protein + CO2  (chloroplast)
   Genes: PBANKA_112510

14. 3-oxoacyl-[acyl-carrier-protein] reductase (n-C14:0), EC 2.3.1.86, 2.3.1.-, 2.3.1.85, 1.1.1.100
   3-Oxotetradecanoyl-[acyl-carrier protein] + H+ + NADPH <=> (R)-3-Hydroxytetradecanoyl-[acyl-carrier protein] + NADP+  (chloroplast)
   Genes: PBANKA_082380
   KEGG R04566; MetaNetX MNXR94944

15. 3-hydroxyacyl-[acyl-carrier-protein] dehydratase (n-C14:0), EC 2.3.1.85, 2.3.1.86, 4.2.1.61, 4.2.1.59, 2.3.1.-
   (R)-3-Hydroxytetradecanoyl-[acyl-carrier protein] => H2O + Trans-Tetradec-2-enoyl-[acyl-carrier protein]  (chloroplast)
   Genes: PBANKA_133820
   KEGG R04568; MetaNetX MNXR94879

16. Enoyl-[acyl-carrier-protein] reductase (NADH) (n-C14:0), EC 2.3.1.-
   H+ + NADH + Trans-Tetradec-2-enoyl-[acyl-carrier protein] => Myristoyl-ACP (n-C14:0ACP) + NAD+  (chloroplast)
   Genes: PBANKA_122980
   MetaNetX MNXR97851

17. Fatty-acyl-ACP hydrolase (n-C14:0), EC 3.1.2.14
   H2O + Myristoyl-ACP (n-C14:0ACP) => Acyl carrier protein + H+ + Tetradecanoate (n-C14:0)  (chloroplast)
   MetaNetX MNXR99089

18. 3-oxoacyl-[acyl-carrier-protein] synthase (n-C16:0), EC 2.3.1.86
   H+ + Malonyl-[acyl-carrier protein] + Myristoyl-ACP (n-C14:0ACP) => 3-Oxohexadecanoyl-[acyl-carrier protein] + Acyl carrier protein + CO2  (chloroplast)
   Genes: PBANKA_112510

19. 3-oxoacyl-[acyl-carrier-protein] reductase (n-C16:0), EC 2.3.1.86, 2.3.1.-, 2.3.1.85, 1.1.1.100
   3-Oxohexadecanoyl-[acyl-carrier protein] + H+ + NADPH <=> R-3-hydroxypalmitoyl-[acyl-carrier protein] + NADP+  (chloroplast)
   Genes: PBANKA_082380
   KEGG R04543; MetaNetX MNXR94946

20. 3-hydroxyacyl-[acyl-carrier-protein] dehydratase (n-C16:0), EC 2.3.1.85, 2.3.1.86, 4.2.1.61, 4.2.1.59, 2.3.1.-
   R-3-hydroxypalmitoyl-[acyl-carrier protein] => H2O + Trans-Hexadec-2-enoyl-[acyl-carrier protein]  (chloroplast)
   Genes: PBANKA_133820
   KEGG R04544; MetaNetX MNXR94881

21. Enoyl-[acyl-carrier-protein] reductase (NADH) (n-C16:0), EC 1.3.1.9
   H+ + NADH + Trans-Hexadec-2-enoyl-[acyl-carrier protein] => NAD+ + Palmitoyl-ACP (n-C16:0ACP)  (chloroplast)
   Genes: PBANKA_122980
   MetaNetX MNXR97855

22. Fatty-acyl-ACP hydrolase (n-C16:0), EC 3.1.2.14
   H2O + Palmitoyl-ACP (n-C16:0ACP) => Acyl carrier protein + H+ + Hexadecanoate (n-C16:0)  (chloroplast)
   MetaNetX MNXR99097

23. 3-oxoacyl-[acyl-carrier-protein] synthase (n-C6:0), EC 2.3.1.86
   Butyryl-ACP (n-C4:0ACP) + H+ + Malonyl-[acyl-carrier protein] => 3-Oxohexanoyl-[acyl-carrier protein] + Acyl carrier protein + CO2  (chloroplast)
   Genes: PBANKA_112510

24. 3-oxoacyl-[acyl-carrier-protein] reductase (n-C6:0), EC 2.3.1.86, 2.3.1.-, 2.3.1.85, 1.1.1.100
   3-Oxohexanoyl-[acyl-carrier protein] + H+ + NADPH <=> (R)-3-Hydroxyhexanoyl-[acyl-carrier protein] + NADP+  (chloroplast)
   Genes: PBANKA_082380
   KEGG R04953; MetaNetX MNXR94952

25. 3-hydroxyacyl-[acyl-carrier-protein] dehydratase (n-C6:0), EC 2.3.1.85, 4.2.1.58, 2.3.1.86, 4.2.1.59, 2.3.1.-
   (R)-3-Hydroxyhexanoyl-[acyl-carrier protein] => H2O + Trans-Hex-2-enoyl-[acyl-carrier protein]  (chloroplast)
   Genes: PBANKA_133820
   KEGG R04954; MetaNetX MNXR94887

26. Enoyl-[acyl-carrier-protein] reductase (NADH) (n-C6:0), EC 2.3.1.-
   H+ + NADH + Trans-Hex-2-enoyl-[acyl-carrier protein] => Hexanoyl-ACP (n-C6:0ACP) + NAD+  (chloroplast)
   Genes: PBANKA_122980
   MetaNetX MNXR97865

27. 3-oxoacyl-[acyl-carrier-protein] synthase (n-C8:0), EC 2.3.1.86
   H+ + Hexanoyl-ACP (n-C6:0ACP) + Malonyl-[acyl-carrier protein] => 3-Oxooctanoyl-[acyl-carrier protein] + Acyl carrier protein + CO2  (chloroplast)
   Genes: PBANKA_112510

28. 3-oxoacyl-[acyl-carrier-protein] reductase (n-C8:0), EC 2.3.1.86, 2.3.1.-, 2.3.1.85, 1.1.1.100
   3-Oxooctanoyl-[acyl-carrier protein] + H+ + NADPH <=> (R)-3-Hydroxyoctanoyl-[acyl-carrier protein] + NADP+  (chloroplast)
   Genes: PBANKA_082380
   KEGG R04536; MetaNetX MNXR94953

29. 3-hydroxyacyl-[acyl-carrier-protein] dehydratase (n-C8:0), EC 2.3.1.85, 4.2.1.58, 2.3.1.86, 4.2.1.61, 4.2.1.59, 2.3.1.-
   (R)-3-Hydroxyoctanoyl-[acyl-carrier protein] => H2O + Trans-Oct-2-enoyl-[acyl-carrier protein]  (chloroplast)
   Genes: PBANKA_133820
   KEGG R04537; MetaNetX MNXR94888

30. Enoyl-[acyl-carrier-protein] reductase (NADH) (n-C8:0), EC 2.3.1.-
   H+ + NADH + Trans-Oct-2-enoyl-[acyl-carrier protein] => NAD+ + Octanoyl-ACP (n-C8:0ACP)  (chloroplast)
   Genes: PBANKA_122980
   MetaNetX MNXR97867

31. Enoyl-[acyl-carrier-protein] reductase (NADH) (n-C4:0), EC 2.3.1.-
   But-2-enoyl-[acyl-carrier protein] + H+ + NADH => Butyryl-ACP (n-C4:0ACP) + NAD+  (chloroplast)
   Genes: PBANKA_122980
   MetaNetX MNXR97863